One subsystem of iB21_1397, a genome-scale metabolic model of Escherichia coli BL21(DE3): 38 reactions and 29 genes.

- D-Alanyl-D-alanine + H2O => 2 D-Alanine in the cytosol. D-alanine-D-alanine dipeptidase (EC 3.4.13.22), encoded by ddpX.
- H2O + Two disacharide linked murein units, tripeptide crosslinked tripeptide (A2pm->A2pm) (middle of chain) => Two linked disacharide tripeptide murein units (uncrosslinked, middle of chain) in the periplasm. Murein L,D-endopeptidase (murein3px3p) (periplasm), no gene assigned.
- Two linked disacharide tripeptide murein units (uncrosslinked, middle of chain) => 2 N-Acetyl-D-glucosamine(anhydrous)N-Acetylmuramyl-tripeptide in the periplasm. Murein lytic transglycosylase (murein3p3p) (periplasm), encoded by emtA or mltC or mltF_1 or slt or mltA or mltB.
- N-Acetyl-D-glucosamine(anhydrous)N-Acetylmuramyl-tripeptide + H2O => L-alanine-D-glutamate-meso-2,6-diaminoheptanedioate + N-Acetyl-D-glucosamine(anhydrous)N-Acetylmuramic acid in the periplasm. N-Acetyl-D-glucosamine(anhydrous)N-Acetylmuramyl-tripeptide amidase (periplasm), encoded by amiA or amiC or amiB.
- L-alanine-D-glutamate-meso-2,6-diaminoheptanedioate [periplasm] + ATP [cytosol] + H2O [cytosol] => L-alanine-D-glutamate-meso-2,6-diaminoheptanedioate [cytosol] + ADP [cytosol] + H+ [cytosol] + Phosphate [cytosol]. Tripeptide (LalaDgluMdap) transport via ABC system (periplasm), encoded by mppA and oppB and oppC and oppD and oppF.
- L-alanine-D-glutamate-meso-2,6-diaminoheptanedioate + H2O => Meso-2,6-Diaminoheptanedioate + L-alanine-D-glutamate in the cytosol. L-alanyl-gamma-D-glutamyl-meso-diaminopimelate hydrolase, encoded by mpaA.
- L-alanine-D-glutamate <=> L-alanine-L-glutamate in the cytosol. L-alanyl-gamma-glutamate epimerase (EC 5.1.1.20), encoded by ycjG.
- L-alanine-L-glutamate + H2O => L-Alanine + L-Glutamate in the cytosol. L-alanyl-gamma-L-glutamate peptidase (EC 3.4.13.18), encoded by pepD.
- L-alanine-D-glutamate-meso-2,6-diaminoheptanedioate + ATP + UDP-N-acetylmuramate => ADP + H+ + Phosphate + UDP-N-acetylmuramoyl-L-alanyl-D-gamma-glutamyl-meso-2,6-diaminopimelate in the cytosol. UDP-N-acetylmuramate:L-alanyl-gamma-D-glutamyl-meso-diaminopimelate ligase, encoded by mpl.
- N-Acetyl-D-glucosamine(anhydrous)N-Acetylmuramic acid [periplasm] + H+ [periplasm] => N-Acetyl-D-glucosamine(anhydrous)N-Acetylmuramic acid [cytosol] + H+ [cytosol]. GlcNAc-anhMurNAc transport in via proton symport (periplasm), encoded by ampG.
- N-Acetyl-D-glucosamine(anhydrous)N-Acetylmuramic acid + H2O => N-Acetyl-D-glucosamine + 1,6-anhydrous-N-Acetylmuramate in the cytosol. N-Acetyl-D-glucosamine(anhydrous)N-Acetylmuramyl beta -1,4-N-acetylglucosaminidase, encoded by nagZ.
- N-Acetyl-D-glucosamine + ATP => N-Acetyl-D-glucosamine 6-phosphate + ADP + H+ in the cytosol. N-acetylglucosamine kinase (EC 2.7.1.59), encoded by ymfA.
- 1,6-anhydrous-N-Acetylmuramate + ATP + H2O => N-acetylmuramate 6-phosphate + ADP + H+ in the cytosol. 1,6-anhydrous-N-Acetylmuramate kinase, encoded by anmK.
- N-Acetyl-D-glucosamine(anhydrous)N-Acetylmuramyl-tripeptide [periplasm] + H+ [periplasm] => N-Acetyl-D-glucosamine(anhydrous)N-Acetylmuramyl-tripeptide [cytosol] + H+ [cytosol]. GlcNAc-anhMurNAc tripeptide transport in via proton symport (periplasm), encoded by ampG.
- N-Acetyl-D-glucosamine(anhydrous)N-Acetylmuramyl-tripeptide + H2O => L-alanine-D-glutamate-meso-2,6-diaminoheptanedioate + N-Acetyl-D-glucosamine(anhydrous)N-Acetylmuramic acid in the cytosol. N-Acetyl-D-glucosamine(anhydrous)N-Acetylmuramyl-tripeptide amidase, encoded by ampD.
- N-Acetyl-D-glucosamine(anhydrous)N-Acetylmuramyl-tripeptide + H2O => N-Acetyl-D-glucosamine + 1,6-anhydrous-N-Acetylmuramyl-tripeptide in the cytosol. N-Acetyl-D-glucosamine(anhydrous)N-Acetylmuramyl-tripeptide beta -1,4-N-acetylglucosaminidase, encoded by nagZ.
- 1,6-anhydrous-N-Acetylmuramyl-tripeptide + H2O => L-alanine-D-glutamate-meso-2,6-diaminoheptanedioate + 1,6-anhydrous-N-Acetylmuramate in the cytosol. Anhydrous-N-Acetylmuramyl-tripeptide amidase, encoded by ampD.
- H2O + Two disacharide linked murein units, pentapeptide corsslinked tripeptide (A2pm->A2pm) (middle of chain) => Two linked disacharide pentapeptide and tripeptide murein units (uncrosslinked, middle of chain) in the periplasm. Murein L,D-endopeptidase (murein5px3p) (periplasm), no gene assigned.
- H2O + Two disacharide linked murein units, tripeptide crosslinked tetrapeptide (A2pm->D-ala) (middle of chain) => Two linked disacharide tetrapeptide and tripeptide murein units (uncrosslinked, middle of chain) in the periplasm. Murein D,D-endopeptidase (murein3px4p) (periplasm), encoded by dacB or mepA or pbpG.
- Two linked disacharide tetrapeptide and tripeptide murein units (uncrosslinked, middle of chain) => N-Acetyl-D-glucosamine(anhydrous)N-Acetylmuramyl-tripeptide + N-Acetyl-D-glucosamine(anhydrous)N-Acetylmuramyl-tetrapeptide in the periplasm. Murein lytic transglycosylase (murein4p3p) (periplasm), encoded by emtA or mltF_1 or mltC or slt or mltA or mltB.
- N-Acetyl-D-glucosamine(anhydrous)N-Acetylmuramyl-tetrapeptide + H2O => L-alanine-D-glutamate-meso-2,6-diaminoheptanedioate-D-alanine + N-Acetyl-D-glucosamine(anhydrous)N-Acetylmuramic acid in the periplasm. N-Acetyl-D-glucosamine(anhydrous)N-Acetylmuramyl-tetrapeptide amidase (periplasm), encoded by amiA or amiC or amiB.
- L-alanine-D-glutamate-meso-2,6-diaminoheptanedioate-D-alanine + H2O => L-alanine-D-glutamate-meso-2,6-diaminoheptanedioate + D-Alanine in the periplasm. Tetrapeptide L,D-carboxypeptidase (periplasm), no gene assigned.
- L-alanine-D-glutamate-meso-2,6-diaminoheptanedioate-D-alanine [periplasm] + ATP [cytosol] + H2O [cytosol] => L-alanine-D-glutamate-meso-2,6-diaminoheptanedioate-D-alanine [cytosol] + ADP [cytosol] + H+ [cytosol] + Phosphate [cytosol]. Tetrapeptide (LalaDgluMdapDala) transport via ABC system (periplasm), encoded by oppA and oppB and oppC and oppD and oppF.
- L-alanine-D-glutamate-meso-2,6-diaminoheptanedioate-D-alanine + H2O => L-alanine-D-glutamate-meso-2,6-diaminoheptanedioate + D-Alanine in the cytosol. Tetrapeptide L,D-carboxypeptidase, encoded by ldcA.
- L-alanine-D-glutamate-meso-2,6-diaminoheptanedioate-D-alanine + ATP + UDP-N-acetylmuramate => ADP + H+ + Phosphate + UDP-N-acetylmuramoyl-L-alanyl-D-gamma-glutamyl-meso-2,6-diaminopimelate-D-alanine in the cytosol. UDP-N-acetylmuramate:L-alanyl-gamma-D-glutamyl-meso-diaminopimelate-D-alanine ligase, encoded by mpl.
- H2O + UDP-N-acetylmuramoyl-L-alanyl-D-gamma-glutamyl-meso-2,6-diaminopimelate-D-alanine => D-Alanine + UDP-N-acetylmuramoyl-L-alanyl-D-gamma-glutamyl-meso-2,6-diaminopimelate in the cytosol. UDP-N-acetylmuramoyl-L-alanyl-D-gamma-glutamyl-meso-2,6-diaminopimelate-D-alanine L,D-carboxypeptidase, encoded by ldcA.
- N-Acetyl-D-glucosamine(anhydrous)N-Acetylmuramyl-tetrapeptide + H2O => D-Alanine + N-Acetyl-D-glucosamine(anhydrous)N-Acetylmuramyl-tripeptide in the periplasm. N-Acetyl-D-glucosamine(anhydrous)N-Acetylmuramyl-tetrapeptide L,D-carboxypeptidase (periplasmic), no gene assigned.
- N-Acetyl-D-glucosamine(anhydrous)N-Acetylmuramyl-tetrapeptide [periplasm] + H+ [periplasm] => N-Acetyl-D-glucosamine(anhydrous)N-Acetylmuramyl-tetrapeptide [cytosol] + H+ [cytosol]. GlcNAc-anhMurNAc tetrapeptide transport in via proton symport (periplasm), encoded by ampG.
- N-Acetyl-D-glucosamine(anhydrous)N-Acetylmuramyl-tetrapeptide + H2O => L-alanine-D-glutamate-meso-2,6-diaminoheptanedioate-D-alanine + N-Acetyl-D-glucosamine(anhydrous)N-Acetylmuramic acid in the cytosol. N-Acetyl-D-glucosamine(anhydrous)N-Acetylmuramyl-tetrapeptide amidase, encoded by ampD.
- N-Acetyl-D-glucosamine(anhydrous)N-Acetylmuramyl-tetrapeptide + H2O => D-Alanine + N-Acetyl-D-glucosamine(anhydrous)N-Acetylmuramyl-tripeptide in the cytosol. N-Acetyl-D-glucosamine(anhydrous)N-Acetylmuramyl-tetrapeptide L,D-carboxypeptidase, encoded by ldcA.
- N-Acetyl-D-glucosamine(anhydrous)N-Acetylmuramyl-tetrapeptide + H2O => N-Acetyl-D-glucosamine + 1,6-anhydrous-N-Acetylmuramyl-tetrapeptide in the cytosol. N-Acetyl-D-glucosamine(anhydrous)N-Acetylmuramyl-tetrapeptide beta -1,4-N-acetylglucosaminidase, encoded by nagZ.
- 1,6-anhydrous-N-Acetylmuramyl-tetrapeptide + H2O => L-alanine-D-glutamate-meso-2,6-diaminoheptanedioate-D-alanine + 1,6-anhydrous-N-Acetylmuramate in the cytosol. Anhydrous-N-Acetylmuramyl-tetrapeptide amidase, encoded by ampD.
- 1,6-anhydrous-N-Acetylmuramyl-tetrapeptide + H2O => D-Alanine + 1,6-anhydrous-N-Acetylmuramyl-tripeptide in the cytosol. Anhydrous-N-Acetylmuramyl-tetrapeptide L,D-carboxypeptidase, encoded by ldcA.
- H2O + Two disacharide linked murein units, pentapeptide crosslinked tetrapeptide (A2pm->D-ala) (middle of chain) => Two linked disacharide pentapeptide and tetrapeptide murein units (uncrosslinked, middle of chain) in the periplasm. Murein D,D-endopeptidase (murein5px4p) (periplasm), encoded by dacB or mepA or pbpG.
- H2O + Three disacharide linked murein units (tetrapeptide crosslinked tetrapeptide (A2pm->D-ala) & tetrapeptide corsslinked tetrapeptide (A2pm->D-ala)) (middle of chain) => Three disacharide linked murein units (tetrapeptide crosslinked tetrapeptide (A2pm->D-ala), one uncrosslinked tetrapaptide) (middle of chain) in the periplasm. Murein D,D-endopeptidase (murein4px4px4p) (periplasm), encoded by dacB or mepA or pbpG.
- Three disacharide linked murein units (tetrapeptide crosslinked tetrapeptide (A2pm->D-ala), one uncrosslinked tetrapaptide) (middle of chain) => N-Acetyl-D-glucosamine(anhydrous)N-Acetylmuramyl-tetrapeptide + Two disacharide linked murein units, tetrapeptide corsslinked tetrapeptide (A2pm->D-ala) (middle of chain) in the periplasm. Murein lytic transglycosylase (murein4px4p4p) (periplasm), encoded by mltB or emtA or mltC or mltF_1 or slt or mltA.
- H2O + Two disacharide linked murein units, tetrapeptide corsslinked tetrapeptide (A2pm->D-ala) (middle of chain) => Two linked disacharide tetrapeptide murein units (uncrosslinked, middle of chain) in the periplasm. Murein D,D-endopeptidase (murein4px4p) (periplasm), encoded by dacB or mepA or pbpG.
- Two linked disacharide tetrapeptide murein units (uncrosslinked, middle of chain) => 2 N-Acetyl-D-glucosamine(anhydrous)N-Acetylmuramyl-tetrapeptide in the periplasm. Murein lytic transglycosylase (murein4p4p) (periplasm), encoded by mltF_1 or mltC or slt or mltA or mltB or emtA.

Subsystem: Murein Recycling